Biosynthesis of miharamycin A, miharamycin B in Streptomyces miharaensis

Organism: Streptomyces miharaensis (NCBI taxon 285483)
Biosynthetic class: PKS
Locus: MH534948.1
Annotation: completeness unknown, quality questionable.

Compounds
- miharamycin A: C20H30N10O9, 554.2197 Da; SMILES C1C(C2(C(C(OC(C2O1)N3C=NC4=CN=C(N=C43)N)C(C(=O)O)NC(=O)C(CCCN(C(=N)N)O)N)O)O)O; database ids pubchem:202591
- miharamycin B: C20H30N10O8, 538.2248 Da; SMILES C1C(C2(C(C(OC(C2O1)N3C=NC4=CN=C(N=C43)N)C(C(=O)O)NC(=O)C(CCCN=C(N)N)N)O)O)O; database ids pubchem:202590

Genes, in cluster order
- mhr1 (QCX41907.1; 301 aa, + strand): Mhr1. domain order Aminotran_4
- mhr2 (QCX41906.1; 98 aa, - strand): Mhr2
- mhr3 (QCX41908.1; 274 aa, - strand): Mhr3
- mhr4 (QCX41909.1; 341 aa, - strand): Mhr4. predicted role: biosynthetic, additional
- mhr5a (QCX41910.1; 278 aa, + strand): Mhr5a. predicted role: biosynthetic, additional; domains DXP_synthase_N, TPP_enzyme_C
- mhr5b (QCX41911.1; 315 aa, + strand): Mhr5b. predicted role: biosynthetic, additional
- mhr6 (QCX41912.1; 418 aa, + strand): Mhr6
- mhr7 (QCX41913.1; 346 aa, + strand): Mhr7
- mhr8 (QCX41914.1; 495 aa, + strand): Mhr8
- mhr9 (QCX41915.1; 812 aa, + strand): Mhr9. predicted role: biosynthetic; domain order AMP-binding - PCP
- mhr10 (QCX41916.1; 1028 aa, + strand): Mhr10. predicted role: biosynthetic; domain order PKS_KS(Hybrid-KS) - PKS_AT - PCP
- mhr11 (QCX41917.1; 281 aa, + strand): Mhr11. predicted role: biosynthetic, additional
- mhr12 (QCX41918.1; 97 aa, + strand): Mhr12. predicted role: biosynthetic, additional; domain order PP-binding
- mhr13 (QCX41919.1; 394 aa, + strand): Mhr13. predicted role: biosynthetic, additional; domains Acyl-CoA_dh_N, Acyl-CoA_dh_M, Acyl-CoA_dh_1
- mhr14 (QCX41920.1; 378 aa, + strand): Mhr14. predicted role: biosynthetic, additional; domain order FkbH
- mhr15 (QCX41921.1; 207 aa, + strand): Mhr15. predicted role: biosynthetic, additional
- mhr16 (QCX41922.1; 244 aa, + strand): Mhr16. predicted role: biosynthetic, additional; domain order PKS_KR
- mhr17 (QCX41923.1; 197 aa, + strand): Mhr17
- mhr18 (QCX41924.1; 424 aa, + strand): Mhr18. predicted role: transport
- mhr19 (QCX41925.1; 186 aa, + strand): Mhr19. predicted role: biosynthetic, additional
- mhr20 (QCX41926.1; 412 aa, + strand): Mhr20. predicted role: biosynthetic, additional; domains Dala_Dala_lig_C, ATP-grasp_3
- mhr21 (QCX41927.1; 243 aa, + strand): Mhr21. predicted role: biosynthetic, additional
- mhr22 (QCX41928.1; 281 aa, + strand): Mhr22
- mhr23 (QCX41929.1; 669 aa, + strand): Mhr23
- mhr24 (QCX41930.1; 229 aa, + strand): Mhr24
- mhr25 (QCX41931.1; 232 aa, - strand): Mhr25. predicted role: regulatory
- mhr26 (QCX41932.1; 228 aa, + strand): Mhr26

References: doi:10.1021/jacs.9b03021